scutellarein 7-methyl ether + S-adenosyl-L-methionine = ladanein + S-adenosyl-L-homocysteine + H(+)
Rhea reaction RHEA:73239

Left side:
- scutellarein 7-methyl ether: CHEBI:192701; formula C16H12O6, charge 0; SMILES COc1cc2oc(-c3ccc(O)cc3)cc(=O)c2c(O)c1O
- S-adenosyl-L-methionine [S-adenosyl-L-methionine zwitterion]: CHEBI:59789; formula C15H23N6O5S, charge 1; SMILES C[S+](CC[C@H]([NH3+])C(=O)[O-])C[C@H]1O[C@@H](n2cnc3c(N)ncnc32)[C@H](O)[C@@H]1O
Right side:
- ladanein: CHEBI:192702; formula C17H14O6, charge 0; SMILES COc1ccc(-c2cc(=O)c3c(O)c(O)c(OC)cc3o2)cc1
- S-adenosyl-L-homocysteine [S-adenosyl-L-homocysteine zwitterion]: CHEBI:57856; formula C14H20N6O5S, charge 0; SMILES Nc1ncnc2c1ncn2[C@@H]1O[C@H](CSCC[C@H]([NH3+])C(=O)[O-])[C@@H](O)[C@H]1O
- H(+) [hydron]: CHEBI:15378; formula H, charge 1; SMILES [H+]
Reaction SMILES (left to right): COC1=CC2=C(C(=O)C=C(C3=CC=C(O)C=C3)O2)C(O)=C1O.C[S+](CC[C@H]([NH3+])C(=O)[O-])C[C@H]1O[C@@H](N2C=NC3=C2N=CN=C3N)[C@H](O)[C@@H]1O>>COC1=CC=C(C2=CC(=O)C3=C(C=C(OC)C(O)=C3O)O2)C=C1.NC1=NC=NC2=C1N=CN2[C@@H]1O[C@H](CSCC[C@H]([NH3+])C(=O)[O-])[C@@H](O)[C@H]1O.[H+]
Status: approved, chemically balanced.
Gene Ontology function: GO:0102624 scutellarein 7-methyl ether 4'-O-methyltransferase activity
Cross-references: MetaCyc RXN-15529

Enzymes curated in Swiss-Prot (2 proteins, 1 organisms):
- Ocimum basilicum (Sweet basil): FOMT3, Flavonoid 4'-O-methyltransferase 3 (K0I7Q2; physiological direction left-to-right; experimental; PMID:22923679); FOMT5, Flavonoid 4'-O-methyltransferase 5 (K0ICR0; physiological direction left-to-right; experimental; PMID:22923679)

Literature: PMID:22923679
